# (19E)-Geissoschizine + Oxygen + [Reduced NADPH---hemoprotein reductase] + H+ <=> 3,17-Didehydrostemmadenine + [Oxidized NADPH---hemoprotein reductase] + 2 H2O
KEGG reaction R13342

Equation:
(19E)-Geissoschizine + Oxygen + [Reduced NADPH---hemoprotein reductase] + H+ <=> 3,17-Didehydrostemmadenine + [Oxidized NADPH---hemoprotein reductase] + 2 H2O

Compounds:
  H2O (C00001, H2O)
  Oxygen (C00007, O2)
  H+ (C00080, H)
  (19E)-Geissoschizine (C02151, C21H24N2O3)
  [Reduced NADPH---hemoprotein reductase] (C03024)
  [Oxidized NADPH---hemoprotein reductase] (C03161)
  3,17-Didehydrostemmadenine (C22936, C21H23N2O3)

Pathways:
  Indole alkaloid biosynthesis (map00901)
  Metabolic pathways (map01100)
  Biosynthesis of secondary metabolites (map01110)

Modules:
  Vinblastine biosynthesis, geissoschizine => vinblastine (M00965)
  Strychnine biosynthesis, geissoschizine => strychnine (M00980)

Enzymes:
  (19E)-geissoschizine oxidase (EC 1.14.19.80)

Orthologs:
  (19E)-geissoschizine oxidase (GO, K27780)

Comment:
  the first step of four-step reaction (see R13381, R13342+R13329+R13382+R13331)

References:
  Qu Y et al. Solution of the multistep pathway for assembly of corynanthean, strychnos, iboga, and aspidosperma monoterpenoid indole alkaloids from 19E-geissoschizine. Proc Natl Acad Sci U S A 115:3180-3185 (2018) PMID:29511102
  Salim V et al. Advances in Metabolic Engineering of Plant Monoterpene Indole Alkaloids. Biology (Basel) 12:1056 (2023) PMID:37626942
